Reaction class: C1b-C2b:*-*:C6a+N1a-C6a+N2a; N1a-N2a:*-*:C1b-C2b
KEGG reaction class RC01788 (atom-type changes at the reaction centre, the different atoms and the matched atoms)

[Substrate-product pairs]
  Glycine / Iminoglycine

[Reactions]
  Glycine + Oxygen <=> Iminoglycine + Hydrogen peroxide (R07463)

[Pathways]
  Thiamine metabolism (rn00730)
  Metabolic pathways (rn01100)
  Biosynthesis of cofactors (rn01240)

[Orthologs]
  glycine oxidase [EC:1.4.3.19] (K03153)
